Organism: Mus musculus
Source: PhosphoSitePlus regulatory sites

Modified sites with a known effect (2):
- Y112 phosphorylation: KLQDAGVyCCIISYG | domain V-set | process: carcinogenesis, induced; cell growth, induced | note: enhances the cancer immune escape | PMID 31305264
- K262 acetylation: TVLLFLRkQVRMLDV | function: intracellular localization | process: transcription, inhibited | protein binding: KPNA1 (disrupted); HIP1R (disrupted) | note: nuclear localization that governs immune-response gene expression | PMID 32839551

Protein: Cd274 (CD274 antigen)
Protein type: Membrane protein, integral
UniProt: Q9EP73
